Spermidine biosynthesis in Sulfolobus acidocaldarius (strain ATCC 33909 / DSM 639 / JCM 8929 / NBRC 15157 / NCIMB 11770)

Class: Amine and polyamine biosynthesis

Sub-pathway: spermidine from putrescine
Step 1 of 1: Polyamine aminopropyltransferase, gene speE (Saci_0643), UniProt Q4JAZ8, EC 2.5.1.16
  S-adenosyl 3-(methylsulfanyl)propylamine + putrescine = S-methyl-5'-thioadenosine + spermidine + H(+) [RHEA:12721]
  Location: Cytoplasm
  Evidence for the pathway: by sequence model
